A compound

Properties:
- Formula: C21H24O7
- Exact mass: 388.1522
- Mol weight: 388.41

Classification:
- Phytochemical compounds > Phenylpropanoids > Coumarins > Coumarins

The compound described above: Dihydrosamidin
KEGG compound C09260

Cross-references:
- CAS: 6005-18-1
- PubChem: 11451
- KNApSAcK: C00002468
- NIKKAJI: J14.064C
